D-Glucono-1,4-lactone (cpd01992) in ModelSEED biochemistry

formula C6H10O6, charge 0, mass 178.0; SMILES O=C1O[C@H](C(O)CO)[C@H](O)[C@H]1O; InChIKey SXZYCXMUPBBULW-RYJUONAYSA-N

KEGG C03107

Formed in:
- NADP + D-Glucose <=> NADPH + H+ + D-Glucono-1,4-lactone (rxn00218, EC 1.1.1.119)
- NADP + beta-D-Glucose <=> NADPH + H+ + D-Glucono-1,4-lactone (rxn15025, EC 1.1.1.119)
- NADP + alpha-D-Glucose <=> NADPH + H+ + D-Glucono-1,4-lactone (rxn15026, EC 1.1.1.119)